Organisms with evidence: Homo sapiens, Papaver somniferum, Enterococcus faecalis EnGen0310 = MMH594
Source: MetaCyc

Reactions in order:
1. H+ + L-dopa => dopamine + CO2 (EC 4.1.1.28)
   enzyme: dopa decarboxylase, gene not recorded; cofactors: pyridoxal 5'-phosphate
   enzyme: dopa decarboxylase, gene not recorded
   enzyme: dopa decarboxylase [Homo sapiens], encoded by DDC (P20711); cofactors: pyridoxal 5'-phosphate
   enzyme: dopa decarboxylase [Papaver somniferum], encoded by TYDC1, TYDC2
   enzyme: dopa decarboxylase [Enterococcus faecalis EnGen0310 = MMH594], encoded by tyrDC (EFMMH594_12992)
2. S-adenosyl-L-methionine + dopamine => H+ + S-adenosyl-L-homocysteine + 3-methoxytyramine (EC 2.1.1.6)
   enzyme: catechol O-methyltransferase [Homo sapiens], encoded by COMT (P21964); activated by Mg2+; inhibited by Ca2+, 3-methoxytyramine, entacapone (competitive), nordihydroguaiaretate (competitive), tolcapone (competitive), tropolone (competitive), nitecapone (competitive), S-adenosyl-L-homocysteine (competitive); located in membrane
3. 3-methoxytyramine + betalamate => H+ + betaxanthin + H2O (spontaneous)

Genes (5): DDC, TYDC1, TYDC2, tyrDC, COMT

The pathway described above is: betaxanthin biosynthesis

Identifier: PWY-5426
Pathway class: Betalaine Alkaloid Biosynthesis
Part of: superpathway of betalain biosynthesis
Linked pathways: L-dopa -> betalamic acid biosynthesis
Expected taxonomic range: Fungi; Caryophyllales
